TRNA-queuosine biosynthesis in Oceanobacillus iheyensis (strain DSM 14371 / CIP 107618 / JCM 11309 / KCTC 3954 / HTE831)

Class: tRNA modification

Member: S-adenosylmethionine:tRNA ribosyltransferase-isomerase, gene queA (OB2034), UniProt Q8EPQ8, EC 2.4.99.17
  7-aminomethyl-7-carbaguanosine(34) in tRNA + S-adenosyl-L-methionine = epoxyqueuosine(34) in tRNA + adenine + L-methionine + 2 H(+) [RHEA:32155]
  Location: Cytoplasm
  Evidence for the pathway: by sequence model
Member: NADPH-dependent 7-cyano-7-deazaguanine reductase, gene queF (OB2210), UniProt Q8EPA3, EC 1.7.1.13
  7-aminomethyl-7-carbaguanine + 2 NADP(+) = 7-cyano-7-carbaguanine + 2 NADPH + 3 H(+) [RHEA:13409]
  Location: Cytoplasm
  Function: Catalyzes the NADPH-dependent reduction of 7-cyano-7-deazaguanine (preQ0) to 7-aminomethyl-7-deazaguanine (preQ1).
  Evidence for the pathway: by sequence model
Member: Queuine tRNA-ribosyltransferase, gene tgt (OB2033), UniProt Q8CXC4, EC 2.4.2.29
  7-aminomethyl-7-carbaguanine + guanosine(34) in tRNA = 7-aminomethyl-7-carbaguanosine(34) in tRNA + guanine [RHEA:24104]
  Cofactors: Zn(2+)
  Evidence for the pathway: by sequence model
